MNXR118027: rRNA small subunit pseudouridine methyltransferase Nep1

Reaction: S-adenosyl-L-homocysteine + an 18S rRNA N1-methylpseudouridine + H(+) = a 18S rRNA pseudouridine + S-adenosyl-L-methionine
Mass and charge balanced.
EC numbers: 2.1.1.260 (rRNA small subunit pseudouridine methyltransferase Nep1)

The same reaction in each source database:
- MetaCyc RXN-13327: S-adenosyl-L-methionine + a 18S rRNA pseudouridine => S-adenosyl-L-homocysteine + an 18S rRNA N1-methylpseudouridine + H+
